Spaceflight decelerates the epigenetic clock orchestrated with a global alteration in DNA methylome and transcriptome in the mouse retina
Spaceflight decelerates the epigenetic clock orchestrated with a global alteration in DNA methylome and transcriptome in the mouse retina. Zhong Chen, et al. Precis Clin Med. 2021 Jun;4(2):93-108. PMC8220224, F1

Study design. This study was under the NASA Rodent Research-1 (RR-1) project consortium. Spaceflight mice after flight were euthanized and frozen on orbit. The retinas were isolated from both the ground habitat control and flight mice after returning to ground. RNA and DNA were extracted from the retinas, and then RRBS and RNA-seq libraries were constructed to obtain DNA methylome and transcriptome, respectively. Retinal epigenetic age was calculated using MouseEpigeneticClock script. Disease and bio-functional pathways were generated using the DAVID GO functional annotation and the Ingenuity Pathway through Analysis (IPA) based on DMGs & DEGs.
